Data on one enzyme class from the literature (BRENDA)
Reaction: 2-GDP-[(2S,3S,6R)-5-amino-6-methyl-3,6-dihydro-2H-pyran-3-ol] = 2-GDP-[(2S,3S,6R)-5-imino-6-methyloxan-3-ol]

Alam, J.; Beyer, N.; Liu, H.W. Biosynthesis of colitose: expression, purification, and mechanistic characterization of GDP-4-keto-6-deoxy-D-mannose-3-dehydrase (ColD) and GDP-L-colitose synthase (ColC) (2004), Biochemistry, 43, 16450-16460.
Organisms: Yersinia pseudotuberculosis
Substrates and products: GDP-4-dehydro-alpha-D-rhamnose + L-glutamate -> GDP-4-dehydro-3,6-dideoxy-alpha-D-mannose + 2-oxoglutarate + ammonia; enzyme functions as GDP-4-keto-6-deoxy-D-mannose-3-dehydrase responsible for C-3 deoxygenation of GDP-4-keto-6-deoxy-D-mannose. The enzyme is coenzyme B6-dependent and catalysis is initiated by a transamination step in which pyridoxal 5'-phosphate is converted to pyridoxamine 5'-phosphate in the presene of L-glutamate. This coenzyme forms a Schiff base with the keto sugar substrate and the resulting adduct undergoes a pyridoxamine 5'-phosphate-mediated beta-dehydration reaction to give a sugar enamine intermediate, which after tautomerization and hydrolysis to release ammonia yields GDP-4-keto-3,6-dideoxy-D-mannose as the product

Cook, P.; Holden, H. A structural study of GDP-4-keto-6-deoxy-D-mannose-3-dehydratase: Caught in the act of geminal diamine formation (2007), Biochemistry, 46, 14215-14224.
Organisms: Escherichia coli
Substrates and products: GDP-4-dehydro-alpha-D-rhamnose + L-glutamate -> GDP-4-dehydro-3,6-dideoxy-alpha-D-mannose + 2-oxoglutarate + ammonia (product: overall reaction)
Cofactors: pyridoxamine 5'-phosphate
Function: physiological function (enzyme catalyzes the third step in the pathway to colitose, namely the PLP-dependent removal of the C3'-hydroxyl group from GDP-4-keto-6-deoxymannose)
Variants: H188K (the active site histidine has been replaced with a lysine. The electron density reveals that the geminal diamine, a tetrahedral intermediate in the formation of pyridoxamine 5'-phosphate from pyridoxal 5'-phosphate, has been trapped within the active site region)
Crystal structure: mutant H188K in the presence of alpha-ketoglutarate and pyridoxal 5'-phosphate, to 1.9 A resolution. The observed electron density is consistent with the formation of a geminal diamine intermediate formed by the reaction of an internal aldimine with glutamate

Cook, P.; Holden, H. GDP-4-keto-6-deoxy-D-mannose 3-dehydratase, accommodating a sugar substrate in the active site (2008), J. Biol. Chem., 283, 4295-4303.
Organisms: Escherichia coli
Substrates and products: GDP-4-dehydro-alpha-D-rhamnose + L-glutamate -> GDP-4-dehydro-3,6-dideoxy-alpha-D-mannose + 2-oxoglutarate + ammonia; GDP-D-perosamine + L-glutamate -> GDP-4-dehydro-3,6-dideoxymannose + 2-oxoglutarate + ammonia (product: wild-type ColD is able to catalyze the production of GDP-4-keto-3,6-dideoxymannose using GDP-perosamine instead of GDP-4-keto-6-deoxymannose as a substrate)
Variants: H188K (mutant protein cannot catalyze the dehydration step)
Crystal structure: H188N mutant with bound GDP-perosamine, to 1.7 A resolution. The sugar analog is trapped in the active site as an external aldimine. The active site is positioned between the two subunits of the dimer. The diphosphoryl groups of the ligand are anchored to the protein via Arg219 and Arg331, the hydroxyl groups of the hexose only lie within hydrogen bonding distance to ordered water molecules. The hexose moiety of the ligand adopts a boat rather than the typically observed chair conformation

Cook, P.; Thoden, J.; Holden, H. The structure of GDP-4-keto-6-deoxy-D-mannose-3-dehydratase: A unique coenzyme B6-dependent enzyme (2006), Protein Sci., 15, 2093-2106.
Organisms: Escherichia coli
Crystal structure: the two subunits of the protein form a tight dimer. The PLP-binding pocket is formed primarily by one subunit, with a loop from Phe 240 to Glu 253 in the second subunit, that completes the active site architecture. The hydrated form of PLP is observed. Amino acid residues involved in anchoring the cofactor to the protein include Gly56, Ser57, Asp159, Glu162, and Ser183 from one subunit and Asn248 from the second monomer. His188 is the active site base required for catalysis

Enzyme: EC 4.2.1.168: GDP-4-dehydro-6-deoxy-alpha-D-mannose 3-dehydratase.
Class: Lyases > Carbon-oxygen lyases > Hydro-lyases
Synonyms: colD, GDP-4-keto-6-deoxy-D-mannose-3-dehydratase, WbdK
MetaCyc pathways: GDP-L-colitose biosynthesis
Alam 2004, Protein: colD (G4WJD4)
Alam 2004, Names used: colD
Cook 2007, Protein: wbdK (Q9F118)
Cook 2007, Names used: colD; GDP-4-keto-6-deoxy-D-mannose-3-dehydratase; WbdK
Cook 2008, Protein: wbdK (Q9F118)
Cook 2006, Protein: wbdK (Q9F118)